Reaction class: S1a-S4a:*+*-O1d+O1d:C1b-C1b
KEGG reaction class RC00404 (atom-type changes at the reaction centre, the different atoms and the matched atoms)

Substrate-product pairs:
- L-Cysteine / 3-Sulfino-L-alanine
- Hypotaurine / Cysteamine

Reactions:
- L-Cysteine + Oxygen <=> 3-Sulfino-L-alanine (R00893)
- Cysteamine + Oxygen <=> Hypotaurine (R02467)

Pathways:
- Cysteine and methionine metabolism (rn00270)
- Taurine and hypotaurine metabolism (rn00430)
- Metabolic pathways (rn01100)

Orthologs:
- cysteine dioxygenase [EC:1.13.11.20] (K00456)
- cysteamine dioxygenase [EC:1.13.11.19] (K10712)
